Pathway figure: |Central metabolic pathways are driven not only by post-transcriptional changes but also by the adaptation of protein concentration upon the induction of insulin resistance
Paper: Simple Targeted Assays for Metabolic Pathways and Signaling: A Powerful Tool for Targeted Proteomics. Dominik Kopczynski, et al. Anal Chem. 2020 Oct 20;92(20):13672-13676. PMC7586293, F2
Possible Homo sapiens genes, matched automatically to the figure's text: SORBS1, SH2B2, PTPN1, FAS, ACACA, RHEB, ACO2, GSK3B, FH, FOXD1, MTOR, RPTOR, OGDH

Caption: |Central metabolic pathways are driven not only by post-transcriptional changes but also by the adaptation of protein concentration upon the induction of insulin resistance. Here, (a) displays the tricarboxylic acid cycle and (b) the insulin signaling pathway in OP9 preadipocytes after a 24 h treatment of TNFα (10 ng/mL) (2), 48 h treatment of rosiglitazone (1 μM) (3), or an initial 48 h rosiglitazone plus a 24 h TNFα (4) treatment. DMSO (0.01%) serves as control (1). Bar graphs display n = 3 biological replicates; error distribution is provided in the Supporting Information (Figures S2 and S3).
